UNC 0638
Ovis aries, Comparative Toxicogenomics Database, MeSH C561310

Effects on cell and tissue processes:
- UNC 0638 results in decreased histone H3-K9 dimethylation, in Fetus, Fibroblasts (PMID 24467723)
